Automatic matches of the figure's words to Homo sapiens gene names (unchecked): MIF, CD74, CXCR4

Caption: Schematic model of MIF pathways in breast cancer cells (BCC). (A) Auto- and paracrine MIF effects: MIF interacts with its main receptor CD74 and CXCR4, promoting cell survival by activation of PI3K/AKT signaling pathway, neo-angiogenesis by increased secretion levels of VEGF and IL-8 and inhibiting autophagy. (B) Regulation of MIF synthesis: MIF is upregulated in BCC by HIF-1α and other potential hypoxia induced mechanisms, stabilized by Hsp-90 particularly in HER2 overexpressed BCC and secreted by unconventional pathway. In turn it enhances HIF-1α activation.
Paper: Macrophage migration inhibitory factor involvement in breast cancer (Review). VINCENT RICHARD, et al. Int J Oncol. 2015 Nov;47(5):1627-1633. PMC4599194, F1
Pathway figure: Schematic model of MIF pathways in breast cancer cells (BCC)
